Left side:
- tomatidine [tomatidine(1+)]: CHEBI:166999; formula C27H46NO2, charge 1; SMILES C[C@H]1CC[C@]2([NH2+]C1)O[C@H]1C[C@H]3[C@@H]4CC[C@H]5C[C@@H](O)CC[C@]5(C)[C@H]4CC[C@]3(C)[C@H]1[C@@H]2C
- UDP-alpha-D-glucose [UDP-α-D-glucose(2−)]: CHEBI:58885; formula C15H22N2O17P2, charge -2; SMILES O=c1ccn([C@@H]2O[C@H](COP(=O)([O-])OP(=O)([O-])O[C@H]3O[C@H](CO)[C@@H](O)[C@H](O)[C@H]3O)[C@@H](O)[C@H]2O)c(=O)[nH]1
Right side:
- tomatidine 3-O-beta-D-glucopyranoside [tomatidine 3-O-β-D-glucopyranoside(1+)]: CHEBI:166998; formula C33H56NO7, charge 1; SMILES C[C@H]1CC[C@]2([NH2+]C1)O[C@H]1C[C@H]3[C@@H]4CC[C@H]5C[C@@H](O[C@@H]6O[C@H](CO)[C@@H](O)[C@H](O)[C@H]6O)CC[C@]5(C)[C@H]4CC[C@]3(C)[C@H]1[C@@H]2C
- UDP [UDP(3−)]: CHEBI:58223; formula C9H11N2O12P2, charge -3; SMILES O=c1ccn([C@@H]2O[C@H](COP(=O)([O-])OP(=O)([O-])[O-])[C@@H](O)[C@H]2O)c(=O)[nH]1
- H(+) [hydron]: CHEBI:15378; formula H, charge 1; SMILES [H+]
Reaction SMILES (left to right): [H][C@@]12CC[C@]3([H])[C@]([H])(CC[C@@]4(C)[C@@]3([H])C[C@]3([H])O[C@@]5(CC[C@H](C)C[NH2+]5)[C@@H](C)[C@]43[H])[C@@]1(C)CC[C@H](O)C2.O=C1C=CN([C@@H]2O[C@H](COP(=O)([O-])OP(=O)([O-])O[C@H]3O[C@H](CO)[C@@H](O)[C@H](O)[C@H]3O)[C@@H](O)[C@H]2O)C(=O)N1>>[H][C@@]12CC[C@]3([H])[C@]([H])(CC[C@@]4(C)[C@@]3([H])C[C@]3([H])O[C@@]5(CC[C@H](C)C[NH2+]5)[C@@H](C)[C@]43[H])[C@@]1(C)CC[C@H](O[C@@H]1O[C@H](CO)[C@@H](O)[C@H](O)[C@H]1O)C2.O=C1C=CN([C@@H]2O[C@H](COP(=O)([O-])OP(=O)([O-])[O-])[C@@H](O)[C@H]2O)C(=O)N1.[H+]
Status: approved, chemically balanced.

Enzymes curated in Swiss-Prot (2 proteins, 2 organisms):
- Solanum aculeatissimum (Dutch eggplant) (Solanum khasianum): GT4A, Nuatigenin 3-beta-glucosyltransferase (Q5H861; physiological direction left-to-right; experimental; PMID:15821879)
- Solanum tuberosum (Potato): SGT1, Solanidine UDP-glucose glucosyltransferase 1 (P93789; physiological direction left-to-right; experimental; PMID:9076990)

Literature: PMID:9076990, PMID:15821879

These participants make up RHEA:66284: tomatidine + UDP-alpha-D-glucose = tomatidine 3-O-beta-D-glucopyranoside + UDP + H(+)
Gene Ontology function: GO:0016906 sterol 3-beta-glucosyltransferase activity
Comment: Published in: Stapleton A., Allen P.V., Friedman M. and Belknap W.R. Purification and characterization of solanidine glucosyltransferase from the potato (Solanum tuberosum). J. Agric. Food Chem. 39 (1991) 1187-1193. DOI:10.1021/jf00006a040
Specific form of: a sterol + UDP-alpha-D-glucose = a sterol 3-beta-D-glucoside + UDP + H(+) (RHEA:22724)
